# mmu-miR-3964

Organism: Mus musculus
Source: miRTarBase
Content: experimentally tested microRNA to target interactions; genes are those of the organism named

Weak evidence from HITS-CLIP, PMID 19536157 (1):
- Rab11fip1 (RAB11 family interacting protein 1 (class I))

Weak evidence from HITS-CLIP, PMID 21258322 (2):
Iigp1c, Fsd1l

Weak evidence from HITS-CLIP, PMID 23142080 (4):
Abce1, Camk4, Glod4, Herpud2

Weak evidence from HITS-CLIP, PMID 25083871 (5):
- Csrnp3 (cysteine-serine-rich nuclear protein 3)
- Dcun1d1 (defective in cullin neddylation 1 domain containing 1)
- Ptpn11 (protein tyrosine phosphatase, non-receptor type 11)
- Rerg (RAS-like, estrogen-regulated, growth-inhibitor)
- Rragb (Ras-related GTP binding B)
